A lipid-related gene of Homo sapiens (LIPID MAPS Proteome Database).

EC Number: 1.1.1.1
Summary: This gene encodes class IV alcohol dehydrogenase 7 mu or sigma subunit, which is a member of the alcohol dehydrogenase family. Members of this family metabolize a wide variety of substrates, including ethanol, retinol, other aliphatic alcohols, hydroxysteroids, and lipid peroxidation products. The enzyme encoded by this gene is inefficient in ethanol oxidation, but is the most active as a retinol dehydrogenase; thus it may participate in the synthesis of retinoic acid, a hormone important for cellular differentiation. The expression of this gene is much more abundant in stomach than liver, thus differing from the other known gene family members. Alternative splicing results in multiple transcript variants. [provided by RefSeq, Oct 2009]
Catalytic Activity: An alcohol + NAD(+) = an aldehyde or ketone + NADH.
Cofactor: Name=Zn(2+); Xref=ChEBI
Function: Could function in retinol oxidation for the synthesis of retinoic acid, a hormone important for cellular differentiation. Medium-chain (octanol) and aromatic (m-nitrobenzaldehyde) compounds are the best substrates. Ethanol is not a good substrate but at the high ethanol concentrations reached in the digestive tract, it plays a role in the ethanol oxidation and contributes to the first pass ethanol metabolism.
Similarity: Belongs to the zinc-containing alcohol dehydrogenase family. Class-IV subfamily.
Subcellular Location: Cytoplasm.
Subunit: Homodimer.
Tissue Specificity: Preferentially expressed in stomach.
KEGG pathways: Chemical carcinogenesis; Drug metabolism - cytochrome P450; Glycolysis / Gluconeogenesis
Reactome pathways: Ethanol oxidation
GO function: alcohol dehydrogenase (NAD) activity (TAS); alcohol dehydrogenase activity, zinc-dependent (IDA); aldehyde oxidase activity (IDA); ethanol binding (IDA); receptor antagonist activity (IDA); retinol binding (IDA); retinol dehydrogenase activity (IDA); zinc ion binding (IEA)
GO process: ethanol catabolic process (IEA); ethanol oxidation (IDA); extracellular negative regulation of signal transduction (IDA); fatty acid omega-oxidation (IDA); oxidation-reduction process (IDA); response to bacterium (IDA); response to ethanol (IDA); retinoic acid metabolic process (IEA); retinoid metabolic process (IDA); retinol metabolic process (IEA); small molecule metabolic process (TAS); xenobiotic metabolic process (TAS)
GO component: cytosol (TAS); extracellular region (IDA)
Domains: Alcohol dehydrogenase GroES-like; Alcohol dehydrogenase family, zinc-type, class-IV subfamily; Alcohol dehydrogenase superfamily, zinc-type; Alcohol dehydrogenase, C-terminal; Alcohol dehydrogenase, zinc-type, conserved site; GroES (chaperonin 10)-like; NAD(P)-binding domain

The entry described above is ADH7, alcohol dehydrogenase 7 (class IV), mu or sigma polypeptide (Homo sapiens).